A KEGG ortholog group

Diseases
* Deafness, autosomal recessive (H00605)

Functional classification
* KEGG Orthology (KO) > Not Included in Pathway or Brite > Poorly characterized > General function prediction only

Name of this ortholog: pejvakin
KEGG ortholog K22147
Symbol: PJVK, DFNB59

Genes in model organisms
* Homo sapiens (human): PJVK
* Mus musculus (house mouse): Pjvk
* Rattus norvegicus (rat): Pjvk
* Danio rerio (zebrafish): pjvk

Cross-references
* TC: 1.C.123.1.6 1.C.123.1.7

References
* Delmaghani S et al. Mutations in the gene encoding pejvakin, a newly identified protein of the afferent auditory pathway, cause DFNB59 auditory neuropathy. Nat Genet 38:770-8 (2006) PMID:16804542
